An enzyme

This enzyme is Transferred to 1.1.1.279.
EC 1.2.1.55
Class: Oxidoreductases > Acting on the aldehyde or oxo group of donors > With NAD+ or NADP+ as acceptor

Comment
  Transferred entry: (R)-3-hydroxyacid ester dehydrogenase. Now EC 1.1.1.279, (R)-3-hydroxyacid-ester dehydrogenase

History
  EC 1.2.1.55 created 1990, deleted 2003
